KANSL2: pathway-derived functional interactions
Reactome functional interaction network. Organism: Homo sapiens.

KANSL2 acts on [catalysis] H4C1.
KANSL2 is acted on by [expression control] NFYB, TAF1.
KANSL2 is functionally linked, without direction, to [same complex, shared input] HCFC1, KANSL1, KANSL3, KAT8, MCRS1, OGT, PHF20, PHF20L1, WDR5.